MNXR195793: R04980

Reaction: 3-(all-trans-hexaprenyl)benzene-1,2-diol (MNXM1370737) + NADP(+) (MNXM5) + H2O (WATER) = 2-all-trans-hexaprenylphenol (MNXM1372285) + H(+) (MNXM1) + O2 (MNXM735438) + NADPH (MNXM738702)
Mass and charge balanced.
Compounds:
- 3-(all-trans-hexaprenyl)benzene-1,2-diol (MNXM1370737; chebi:1107), C36H54O2, charge 0, SMILES CC(C)=CCC/C(C)=C/CC/C(C)=C/CC/C(C)=C/CC/C(C)=C/CC/C(C)=C/CC1=CC=CC(O)=C1O
- NADP(+) (MNXM5; chebi:58349), C21H25N7O17P3, charge -3, SMILES NC(=O)C1=CC=C[N+]([C@@H]2O[C@H](COP(=O)([O-])OP(=O)([O-])OC[C@H]3O[C@@H](N4C=NC5=C4N=CN=C5N)[C@H](OP(=O)([O-])[O-])[C@@H]3O)[C@@H](O)[C@H]2O)=C1
- H2O (WATER; mnx:WATER), H2O, charge 0, SMILES [H]O[H]
- 2-all-trans-hexaprenylphenol (MNXM1372285; chebi:1110), C36H54O, charge 0, SMILES CC(C)=CCC/C(C)=C/CC/C(C)=C/CC/C(C)=C/CC/C(C)=C/CC/C(C)=C/CC1=CC=CC=C1O
- H(+) (MNXM1; mnx:PROTON), H, charge 1, SMILES [H+]
- O2 (MNXM735438; chebi:15379), O2, charge 0, SMILES O=O
- NADPH (MNXM738702; chebi:57783), C21H26N7O17P3, charge -4, SMILES NC(=O)C1=CN([C@@H]2O[C@H](COP(=O)([O-])OP(=O)([O-])OC[C@H]3O[C@@H](N4C=NC5=C4N=CN=C5N)[C@H](OP(=O)([O-])[O-])[C@@H]3O)[C@@H](O)[C@H]2O)C=CC1
EC numbers: 1.14.13.-

The same reaction in each source database:
- ModelSEED rxn03388 (R04980): NADPH + O2 + H+ + 2-Hexaprenylphenol = H2O + NADP + 2-Hexaprenyl-6-hydroxyphenol
